CAPRIN1 (Homo sapiens): relations recorded in Comparative Toxicogenomics Database
Gene-to-gene relations here were derived automatically, often by joining two papers through a shared chemical. They need not mean that one gene acts on the other.

CAPRIN1 has its expression controlled by FGF2 [PMID 37664457]; NOG [PMID 27188386].
CAPRIN1 has its state changed by AKR1B1 [PMID 25451566, 25541468, 33939924]; AQP7 [PMID 11972053, 32406909]; AQP9 [PMID 11972053, 19341753, 32406909]; AS3MT [PMID 28537708, 32406909]; CTSL [PMID 23968587, 32406909]; FMR1 [PMID 27385396, 33939924]; GSTO1 [PMID 16930657, 32406909]; OGA; PNP [PMID 12928150, 19248796, 32406909]; SLCO1B1 [PMID 16479312, 32406909]; SORD [PMID 32367058, 33939924].
CAPRIN1 is affected by 14-Deoxy-11,12-didehydroandrographolide [PMID 22101062]; 17beta-estradiol [PMID 22574217]; 2-methylcholine [PMID 21179406]; Bisphenol B [PMID 34186270]; Cuprizon [PMID 34122009]; D-glucitol [PMID 33939924]; Resveratrol [PMID 23557933]; acrolein [PMID 32699268, 32845096]; aflatoxin B1 [PMID 28458013]; all-trans-retinoic acid [PMID 15498508]; alpha-pinene [PMID 32699268]; aristolochic acid A [PMID 33212167]; arsenite(3-) [PMID 32406909]; atrazine [PMID 22378314]; belinostat [PMID 27188386]; benzatropine [PMID 34122009]; benzo[a]pyrene diol epoxide I [PMID 19150397]; bisphenol A [PMID 27010169, 34186270, 37567409]; bisphenol F [PMID 34186270]; butanal [PMID 26079696]; caffeine [PMID 35688186]; cobalt dichloride [PMID 19320972]; diethylstilbestrol [PMID 36621641]; disodium selenite [PMID 18175754]; dorsomorphin [PMID 27188386].
CAPRIN1 is affected by doxorubicin [PMID 29803840]; emetine [PMID 19073175]; enzyme inhibitor [PMID 23301498]; ethanol [PMID 27010169]; ivermectin [PMID 32959892]; methylmercury chloride [PMID 28001369]; ozone [PMID 32699268, 32845096, 35430440]; paclitaxel [PMID 18058816]; paracetamol [PMID 21420995]; pentanal [PMID 26079696]; perfluorooctanoic acid [PMID 26879310]; ribonucleotide; sodium arsenite [PMID 19073175, 30528433, 33939924]; tamibarotene [PMID 15498508]; temozolomide [PMID 31758290]; theophylline [PMID 18951874]; trichostatin A [PMID 28542535]; valproic acid [PMID 17963808, 23179753, 24935251, 25979313, 26272509, 27188386 and 1 more]; volatile organic compound [PMID 32699268]; vorinostat [PMID 27188386]; zoledronic acid [PMID 20977926].
CAPRIN1 is in a complex with ABCC1; ACTG1; ADAMTS12; AFMID; AHNAK2; AHSA1; ANKRD17; ANXA6; AP3D1; ARF1; ARFGAP2; ARPC5; ASF1B; ATRX; BIN3; BOLA2; BOLA2B; BUD23; C11orf68; C17orf100; CAMSAP2; CAVIN1; CCDC71; CCNL2; CCT7.
CAPRIN1 is in a complex with CDC16; CDC27; CDIPT; CDK5; CENPE; CEP131; CHCHD3; CHD1; CHTOP; CKM; CLINT1; CMPK1; CNOT4; COG5; CPA4; CSNK2A2; CTPS1; DDX46; DHCR24; DMD; DNAJB4; DOCK9; DTYMK; DYNC1LI1; DYNLL2.
CAPRIN1 is in a complex with ECH1; EIF2A; EIF2D; EIF4A2; ELMO2; ELOB; ELOVL1; EMC1; ERP29; EXOC6B; EXOSC5; FGF3; FKBP2; FMNL1; FMR1; FNDC3A; FRY; G3BP1; GALNT2; GART; GCC2; GNE; GOSR1; GPR107; GPR156.
CAPRIN1 is in a complex with GSPT1; GSTM2; H2AC18; H2AC19; H3C13; H3C14; H3C15; HADH; HAUS5; HBA1; HBA2; HCK; HLA-C; HMGB1; HNF1A; HNRNPA3; HSD17B11; HUWE1; IGDCC3; IQCN; ISYNA1; ITGB4; KIF5A; KLF3-AS1; KNDC1.
CAPRIN1 is in a complex with KRT8; LARS2; LATS1; LMAN2; LMF2; MAP1S; MAP7D3; MED4; MRPL11; MRPL44; MRPL46; MRPS34; MSI2; MTAP; MTHFD2; MTREX; MVB12A; MYH2; MYH7; MZT2B; NCBP2; NDUFS3; NFATC4; NHEJ1; NHSL2.
CAPRIN1 is in a complex with NIFK; NNMT; NUP85; NUP98; ORMDL3; PABPC4; PAFAH1B3; PBK; PCDH11X; PCYT1B; PDIA3; PDXDC1; PFN2; PIGS; PIK3R4; PLEC; POLR2E; PPIE; PPP2CB; PRKAR2A; PRKCA; PRRG1; PSMB7; PSMC2; PSMC6.
CAPRIN1 is in a complex with PSME1; PTGES3; PTP4A1; PTPN23; PUM1; PYGB; RANGAP1; RBM10; RELCH; RNF40; ROCK1; RPL36A; RPS21; RRBP1; RRP1B; RTCB; SART3; SCGN; SCO2; SEC24C; SEH1L; SGTA; SHLD3; SLC25A10; SLC25A13.
CAPRIN1 is in a complex with SLC35F6; SNAP29; SNRNP200; SNX1; SNX12; SRFBP1; STT3B; SULT1A3; TBC1D15; TBC1D5; TGM2; TIMM29; TIMMDC1; TIPRL; TJP1 [PMID 11060040]; TMEM11; TRAM1; TRIM47; TRIM56; TTI1; TTLL12; TTN; TYMS; UBAP2L; UBE2M.
CAPRIN1 is in a complex with UBR2; UNC13B; UNC13D; VPS53; WASF2; WDR6; WWP1; XPC; YARS1; YBX1.